A lipid-related gene of Arabidopsis thaliana (LIPID MAPS Proteome Database).

EC Number: 1.14.21.6
Catalytic Activity: 5-alpha-cholest-7-en-3-beta-ol + NAD(P)H + O(2) = cholesta-5,7-dien-3-beta-ol + NAD(P)(+) + 2 H(2)O.
Cofactor: Name=Fe cation; Xref=ChEBI:CHEBI:24875; Evidence={ECO:0000250};
Similarity: Belongs to the sterol desaturase family. {ECO:0000305}.
Subcellular Location: Endoplasmic reticulum membrane {ECO:0000305}; Multi-pass membrane protein {ECO:0000305}.
KEGG pathways: Biosynthesis of secondary metabolites; Steroid biosynthesis
Reactome pathways: Activation of gene expression by SREBF (SREBP); Cholesterol biosynthesis
GO function: iron ion binding (IEA); lathosterol oxidase activity (IEA)
GO process: fatty acid biosynthetic process (IEA); sterol biosynthetic process (IEA)
GO component: endoplasmic reticulum (IEA); integral component of membrane (IEA)
Domains: Fatty_acid_hydroxylase

Name of this entry: AT3G02590, putative Delta(7)-sterol-C5(6)-desaturase 2 (Arabidopsis thaliana).